Pathway figure: Simplified hypothetical pathway to C13 cyclohexenone and C14 mycorradicin derivatives in mycorrhizal roots
Paper: RNA Interference-Mediated Repression of MtCCD1 in Mycorrhizal Roots of Medicago truncatula Causes Accumulation of C27 Apocarotenoids, Shedding Light on the Functional Role of CCD1. Daniela S. Floss, et al. Plant Physiol. 2008 Nov;148(3):1267-1282. PMC2577242, F1
Automatic matches of the figure's words to Homo sapiens gene names (unchecked): RUNX2, RASA1, C3

Caption: Simplified hypothetical pathway to C13 cyclohexenone and C14 mycorradicin derivatives in mycorrhizal roots. The indicated cleavage specificities of CCD1 and its presumed C40 carotenoid substrate have been deduced from in vitro studies. An early biosynthetic step in the MEP pathway previously targeted for gene silencing (DXS2) is highlighted. The carotenoid precursor in mycorrhizal roots is still elusive. DMAPP, Dimethylallyl diphosphate; DXP, 1-deoxy-d-xylulose 5-phosphate; DXR, 1-deoxy-d-xylulose 5-phosphate reductoisomerase; GAP, glyceraldehyde 3-phosphate; Gly, glycoside; IPP, isopentenyl diphosphate; MEP, 2-C-methyl-d-erythritol 4-phosphate; R1, R2, unknown moieties.
